SOM1 (SGD:S000002954)
Organism: Saccharomyces cerevisiae S288C
Type: Gene Ontology causal activity model

Annotated activities:
- SOM1 acts in mitochondrial respiratory chain complex assembly [mutant phenotype: PMID 19703468]
Other statements:
- SOM1 (contributes to endopeptidase activity) [curator inference: PMID 10821182]
- SOM1 (located in mitochondrial inner membrane) [direct assay: PMID 9604886]
- SOM1 (part of mitochondrial inner membrane peptidase complex) [physical interaction: PMID 10821182]